# tyrosine decarboxylase / aspartate 1-decarboxylase
KEGG ortholog K18933
Symbol: mfnA, adc
EC: 4.1.1.25, 4.1.1.11

[Reactions catalysed]
- L-Aspartate <=> beta-Alanine + CO2 (R00489)
- L-Tyrosine <=> Tyramine + CO2 (R00736)

[Pathways]
- Tyrosine metabolism (map00350)
- beta-Alanine metabolism (map00410)
- Methane metabolism (map00680)
- Pantothenate and CoA biosynthesis (map00770)
- Metabolic pathways (map01100)
- Biosynthesis of secondary metabolites (map01110)
- Biosynthesis of cofactors (map01240)

[Modules]
- Methanofuran biosynthesis (M00935)

[Functional classification]
- Enzymes > 4. Lyases > 4.1  Carbon-carbon lyases > 4.1.1  Carboxy-lyases > 4.1.1.11  aspartate 1-decarboxylase
- Enzymes > 4. Lyases > 4.1  Carbon-carbon lyases > 4.1.1  Carboxy-lyases > 4.1.1.25  tyrosine decarboxylase

[Cross-references]
- COG: COG0076
- GO: 0004837 0004068

[References]
- Wang Y et al. beta-alanine biosynthesis in Methanocaldococcus jannaschii. J Bacteriol 196:2869-75 (2014) doi:10.1128/JB.01784-14
- Tomita H et al. An archaeal glutamate decarboxylase homolog functions as an aspartate decarboxylase and is involved in beta-alanine and coenzyme A biosynthesis. J Bacteriol 196:1222-30 (2014) doi:10.1128/JB.01327-13
